Regulated entity: BCAR1
Type: protein
Organism: Homo sapiens
Identifier: P56945
Protein name: Breast cancer anti-estrogen resistance protein 1

Curated causal relations that act on it:
1. PXN (Paxillin) up-regulates the activity of BCAR1 (indirect); regulator modified by phosphorylation:Tyr88.
  Evidence (PMID 27447856; Homo sapiens, HT-29 cell): Together, our data suggest that phosphorylation of paxillin Y88 activates AKT through the paxillin-p130Cas-p85/PI3K-AKT signaling axis and promotes colorectal tumorigenesis
2. ABL1 (Tyrosine-protein kinase ABL1) up-regulates the activity of BCAR1 by phosphorylation.
  Evidence (PMID 17615370; Homo sapiens): Abl silencing inhibits CAS mediated process and constriction in resistance arteries. CAS phosphorylation was catalyzed by Abl in an in vitro study.
3. BMX (Cytoplasmic tyrosine-protein kinase BMX) up-regulates the quantity of BCAR1 by phosphorylation at Tyr12 (NVLAKALyDNVAESP).
  Evidence (PMID 21937722; Mus musculus, MEF cell): Recombinant Bmx kinase was found to effectively phosphorylate the wt CAS SH3 domain on Tyr-12 (Figure 2B). A novel phosphorylation site on CAS, Tyr-12 (Y12) within the ligand-binding hydrophobic pocket of the CAS SH3 domain, was identified and found to be enriched in Src-transformed cells and invasive human carcinoma cells.
4. FGFR1 (Fibroblast growth factor receptor 1) up-regulates BCAR1 by phosphorylation at Tyr306 (PSNHHAVyDVPPSVS), Tyr128 (SKAQQGLyQVPGPSP), Tyr249 (APGPQDIyDVPPVRG), Tyr410 (GVVDSGVyAVPPPAE), Tyr327 (PLLREETyDVPPAFA).
  Evidence (PMID 12601080; Homo sapiens): Five tyrosine phosphorylation sites were identified in p130cas on tyr-128, tyr-249, tyr-306, tyr-327, and tyr-410. These tyrosine residues are all located in the substrate domain of p130cas that mediates binding to the sh2 domain of the adaptor molecule crk. Fgf-1-transduced fibroblasts demonstrated a > 10-fold increase in migration, an observation correlated with increased tyrosine phosphorylation of p125fak and p130cas.
  Evidence (PMID 11019781; Homo sapiens): Five tyrosine phosphorylation sites were identified in p130cas on tyr-128, tyr-249, tyr-306, tyr-327, and tyr-410. These tyrosine residues are all located in the substrate domain of p130cas that mediates binding to the sh2 domain of the adaptor molecule crk. Fgf-1-transduced fibroblasts demonstrated a > 10-fold increase in migration, an observation correlated with increased tyrosine phosphorylation of p125fak and p130cas.
5. FYN (Tyrosine-protein kinase Fyn) up-regulates the activity of BCAR1 by phosphorylation.
  Evidence (PMID 24586768; Homo sapiens): Taken together, these results suggest that p130Cas is directly phosphorylated by Fyn kinase in the cytoplasm of oligodendrocytes.
6. PTK2B (Protein-tyrosine kinase 2-beta) up-regulates the activity of BCAR1 by phosphorylation.
  Evidence (PMID 15263022; Homo sapiens): Pyk2 knockdown also decreased p130Cas. p130Cas and paxillin can be phosphorylated by Fak or Pyk2, and bind directly to these kinases.
7. PTK6 (Protein-tyrosine kinase 6) up-regulates the activity of BCAR1 by phosphorylation at Tyr165 (PSPATDLyQVPPGPG).
  Evidence (PMID 22084245; Homo sapiens): Protein-tyrosine kinase 6 promotes peripheral adhesion complex formation and cell migration by phosphorylating p130 crk-associated substrate. Tyrosine residues 165 and 664 of p130cas were both phosphorylated by ptk6 in vitro
8. PTK6 (Protein-tyrosine kinase 6) up-regulates BCAR1 by phosphorylation at Tyr664 (EGGWMEDyDYVHLQG).
  Evidence (PMID 22084245; Homo sapiens, prostate gland cancer cell): Protein-tyrosine kinase 6 promotes peripheral adhesion complex formation and cell migration by phosphorylating p130 crk-associated substrate. Tyrosine residues 165 and 664 of p130cas were both phosphorylated by ptk6 in vitro
9. SRC (Proto-oncogene tyrosine-protein kinase Src) up-regulates the activity of BCAR1 by phosphorylation at Tyr115 (QPQPDSVyLVPTPSK), Tyr666 (GWMEDYDyVHLQGKE), Tyr287 (RDPLLEVyDVPPSVE), Tyr234 (AQPEQDEyDIPRHLL), Tyr165 (PSPATDLyQVPPGPG), Tyr653 (QDSPDGQyENSEGGW), Tyr128 (SKAQQGLyQVPGPSP), Tyr179 (GGPAQDIyQVPPSAG), Tyr664 (EGGWMEDyDYVHLQG), Tyr387 (RPGPGTLyDVPRERV), Tyr192 (AGMGHDIyQVPPSMD), Tyr267 (SQYGQEVyDTPPMAV), Tyr249 (APGPQDIyDVPPVRG), Tyr362 (SPPAEDVyDVPPPAP).
  Evidence (PMID 12972425; Mus musculus): Cas is a member of the focal adhesion complex. Phosphorylation of Cas by Src is an important event leading to cell transformation. Using mass spectrometry, we have mapped 11 sites in Cas that are phosphorylated by Src. These sites are all located between residues 132 and 414 of CasBased on these data, 11 tyrosine residues (132, 169, 183, 196, 238, 253, 271, 291, 301, 391, and 414) were phosphorylated by Src the biological activity of Cas depends on its phosphorylation by Src (16–18). After phosphorylation, Cas associates with a number of proteins, including Crk, Src, phosphatidylinositol 3-kinase, Nck, and phospholipase Cgamma, via SH2 binding motifs
  Evidence (PMID 11604500; Homo sapiens): The loss of activity in the cas-f668/f670 mutant is consistent with the notion that src, once initially bound by its sh3 domain, phosphorylates the tyr668/670 site to further stabilize its interaction by sh2 binding.
  Evidence (PMID 22710723; Homo sapiens): Furthermore, we demonstrate that src phosphorylates p130cas y128. We engineered crc cells homozygous for a p130cas y128f knock-in mutant and found that these cells exhibit significantly reduced migration and colony formation
  Evidence (PMID 12972425; Homo sapiens): We tested synthetic peptides modeled on cas phosphorylation sites, and found that the sequence containing tyrosine 253 was phosphorylated by src most efficiently. Using cells derived from cas-deficient mice, we confirmed that cas greatly enhanced the ability of src to transform cells.
10. EGR1 (Early growth response protein 1) increases the expression of BCAR1 by transcriptional regulation (indirect).
  Evidence (PMID 22431919; Homo sapiens, MCF-7 cell): Overexpression or short interfering RNA (siRNA)-mediated down-regulation of EGR1 or NAB2, and chromatin immunoprecipitations indicated that EGR1 and NAB2 act in concert to positively regulate p130(Cas)/BCAR1 expression in breast cancer cells.
11. NAB2 (NGFI-A-binding protein 2) increases the expression of BCAR1 by transcriptional regulation (indirect).
  Evidence (PMID 22431919; Homo sapiens, MCF-7 cell): Overexpression or short interfering RNA (siRNA)-mediated down-regulation of EGR1 or NAB2, and chromatin immunoprecipitations indicated that EGR1 and NAB2 act in concert to positively regulate p130(Cas)/BCAR1 expression in breast cancer cells.
12. PTPN12 (Tyrosine-protein phosphatase non-receptor type 12) down-regulates BCAR1 by dephosphorylation.
  Evidence (PMID 11432829; Homo sapiens, T-lymphocyte): Ptp-pest is an efficient negative regulator of lymphocyte activation. This function correlated with the ability of ptp-pest to induce dephosphorylation of shc, pyk2, fak and cas, and inactivate the ras pathway.
13. PTPN14 (Tyrosine-protein phosphatase non-receptor type 14) down-regulates BCAR1 by dephosphorylation at Tyr128 (SKAQQGLyQVPGPSP).
  Evidence (PMID 22710723; Homo sapiens, colonic cancer cell): We show that p130 crk-associated substrate (p130cas) is a direct substrate of ptpn14 and that ptpn14 specifically regulates p130cas phosphorylation at tyrosine residue 128 (y128) in colorectal cancer (crc) cells. We engineered crc cells homozygous for a p130cas y128f knock-in mutant and found that these cells exhibit significantly reduced migration and colony formation
14. PTPRF (Receptor-type tyrosine-protein phosphatase F) destabilizes BCAR1 by dephosphorylation.
  Evidence (PMID 10320483; Homo sapiens): LAR specifically dephosphorylates and destabilizes p130Cas and may play a role in regulating cell adhesion-mediated cell survival. Transmembrane tyrosine phosphatase LAR induces apoptosis by dephosphorylating and destabilizing p130Cas.
15. PKN3 (Serine/threonine-protein kinase N3) acts, with unknown effect, on BCAR1 by phosphorylation at Ser428 (PAEGKRLsASSTGST).
  Evidence (PMID 30422386; in vitro): These results verified the presence of a PKN3 phosphorylation motif in the sequence surrounding Ser432 and indicated that PKN3 phosphorylates p130Cas on Ser432 in vitro. Human Ser428 of p130Cas corresponds to mouse p130Cas Ser432 
16. PTK2 (Focal adhesion kinase 1) acts, with unknown effect, on BCAR1 by phosphorylation at Tyr666 (GWMEDYDyVHLQGKE), Tyr664 (EGGWMEDyDYVHLQG).
  Evidence (PMID 11604500): FAK phosphorylates CAS-SBD tyrosines 668 and/or 670, driving an SH2-mediated recruitment of Src which then phosphorylates CAS-SD.